L-methionine biosynthesis via de novo pathway in Nautilia profundicola (strain ATCC BAA-1463 / DSM 18972 / AmH)

Class: Amino-acid biosynthesis

Sub-pathway: O-acetyl-L-homoserine from L-homoserine
Step 1 of 1: Homoserine O-acetyltransferase, gene metXA (NAMH_0891), UniProt B9L9I6, EC 2.3.1.31
  L-homoserine + acetyl-CoA = O-acetyl-L-homoserine + CoA [RHEA:13701] PMID:28581482
  Location: Cytoplasm
  Function: Transfers an acetyl group from acetyl-CoA to L-homoserine, forming acetyl-L-homoserine.
  Evidence for the pathway: by sequence model
